MNXR105428: Transport of 7Alpha, 12Alpha-Dihydroxycholest-4-En-3-One, Active Transport

Reaction: H(+) (MNXM1) [side 1] + ADP (MNXM40333) [side 1] + 7alpha,12alpha-dihydroxycholest-4-en-3-one (MNXM741570) [side 2] + phosphate (MNXM9) [side 1] = ATP (MNXM3) [side 1] + 7alpha,12alpha-dihydroxycholest-4-en-3-one (MNXM741570) [side 1] + H2O (WATER) [side 1]
Mass and charge balanced. Transport between compartments.
Compounds:
- H(+) (MNXM1; mnx:PROTON), H, charge 1, SMILES [H+]
- ADP (MNXM40333; chebi:456216), C10H12N5O10P2, charge -3, SMILES NC1=NC=NC2=C1N=CN2[C@@H]1O[C@H](COP(=O)([O-])OP(=O)([O-])[O-])[C@@H](O)[C@H]1O
- 7alpha,12alpha-dihydroxycholest-4-en-3-one (MNXM741570; chebi:28477), C27H44O3, charge 0, SMILES CC(C)CCC[C@@H](C)[C@H]1CC[C@H]2[C@@H]3[C@H](O)CC4=CC(=O)CC[C@]4(C)[C@H]3C[C@H](O)[C@]12C
- phosphate (MNXM9; chebi:43474), HO4P, charge -2, SMILES [H]OP(=O)([O-])[O-]
- ATP (MNXM3; chebi:30616), C10H12N5O13P3, charge -4, SMILES NC1=NC=NC2=C1N=CN2[C@@H]1O[C@H](COP(=O)([O-])OP(=O)([O-])OP(=O)([O-])[O-])[C@@H](O)[C@H]1O
- H2O (WATER; mnx:WATER), H2O, charge 0, SMILES [H]O[H]

The same reaction in each source database:
- BiGG XOLDIOLONEATP (Transport of 7Alpha, 12Alpha-Dihydroxycholest-4-En-3-One, Active Transport): ADP C10H12N5O10P2 [cytosol] + H+ [cytosol] + Phosphate [cytosol] + 7alpha,12alpha-Dihydroxycholest-4-en-3-one [extracellular] = ATP C10H12N5O13P3 [cytosol] + H2O H2O [cytosol] + 7alpha,12alpha-Dihydroxycholest-4-en-3-one [cytosol]
- BiGG r1025 (Active transport): H+ [endoplasmic reticulum] + Phosphate [endoplasmic reticulum] + 7alpha,12alpha-Dihydroxycholest-4-en-3-one [cytosol] + ADP C10H12N5O10P2 [endoplasmic reticulum] = H2O H2O [endoplasmic reticulum] + ATP C10H12N5O13P3 [endoplasmic reticulum] + 7alpha,12alpha-Dihydroxycholest-4-en-3-one [endoplasmic reticulum]
- VMH XOLDIOLONEATP: Water [cytosol] + ATP [cytosol] + 7alpha,12alpha-Dihydroxycholest-4-en-3-one [cytosol] => h [cytosol] + ADP [cytosol] + hydrogenphosphate [cytosol] + 7alpha,12alpha-Dihydroxycholest-4-en-3-one [extracellular]
- VMH r1025: Water [endoplasmic reticulum] + ATP [endoplasmic reticulum] + 7alpha,12alpha-Dihydroxycholest-4-en-3-one [endoplasmic reticulum] => 7alpha,12alpha-Dihydroxycholest-4-en-3-one [cytosol] + ADP [endoplasmic reticulum] + h [endoplasmic reticulum] + hydrogenphosphate [endoplasmic reticulum]
